# hsa-miR-1273a

Organism: Homo sapiens
Source: miRTarBase
Content: experimentally tested microRNA to target interactions; genes are those of the organism named

Repressed targets with strong evidence (1):
- SDCBP (syndecan binding protein): Luciferase reporter assay, Western blotting, Microarray, qRT-PCR, Flow cytometry, ELISA (site UAAUAUGCUUGAACUGUCGCCU); PMID 32901857

Weak evidence from HITS-CLIP, PMID 19536157 (1):
FNDC3B

Weak evidence from HITS-CLIP, PMID 23313552 (16):
- ALDH1B1 (aldehyde dehydrogenase 1 family member B1)
- C5AR2 (complement C5a receptor 2)
- CHST6 (carbohydrate sulfotransferase 6)
- FAM234B (family with sequence similarity 234 member B)
- FNBP1 (formin binding protein 1)
- GINM1 (glycosylated integral membrane protein 1)
- LYZ (lysozyme)
- NXN (nucleoredoxin)
- PPIL6 (peptidylprolyl isomerase like 6)
- PTBP1 (polypyrimidine tract binding protein 1)
- RBM23 (RNA binding motif protein 23)
- SGTB (small glutamine rich tetratricopeptide repeat co-chaperone beta)
- SLC35A3 (solute carrier family 35 member A3)
- TNFRSF13C (TNF receptor superfamily member 13C)
- ZNF101 (zinc finger protein 101)
- ZYG11A (zyg-11 family member A, cell cycle regulator)

Weak evidence from HITS-CLIP, PMID 23706177 (4):
- TMCO1 (transmembrane and coiled-coil domains 1)
- PSMD9 (proteasome 26S subunit, non-ATPase 9)
- MDM2 (MDM2 proto-oncogene)
- NF2 (NF2, moesin-ezrin-radixin like (MERLIN) tumor suppressor)

Weak evidence from HITS-CLIP, PMID 23824327 (16):
- ALG9 (ALG9 alpha-1,2-mannosyltransferase)
- ANKFY1 (ankyrin repeat and FYVE domain containing 1)
- BMP3 (bone morphogenetic protein 3)
- CD209 (CD209 molecule)
- DEFB105A (defensin beta 105A)
- DEFB105B (defensin beta 105B)
- HSD17B12 (hydroxysteroid 17-beta dehydrogenase 12)
- NIBAN1 (niban apoptosis regulator 1)
- NOL9 (nucleolar protein 9)
- NRXN3 (neurexin 3)
- NUP42 (nucleoporin 42)
- OLFML2A (olfactomedin like 2A)
- RNF115 (ring finger protein 115)
- TMEM33 (transmembrane protein 33)
- ZNF460 (zinc finger protein 460)
- ZNF695 (zinc finger protein 695)

Weak evidence from HITS-CLIP, PMID 24906430 (2):
LANCL3, ZNF543

Weak evidence from HITS-CLIP, PMID 27418678 (2):
PLXNA3 UBC

Weak evidence from PAR-CLIP, PMID 21572407 (13):
- C3 (complement C3)
- FUT9 (fucosyltransferase 9)
- GUF1 (GTP binding elongation factor GUF1)
- IFNAR2 (interferon alpha and beta receptor subunit 2)
- MRPS10 (mitochondrial ribosomal protein S10)
- ORC1 (origin recognition complex subunit 1)
- PAICS (phosphoribosylaminoimidazole carboxylase and phosphoribosylaminoimidazolesuccinocarboxamide synthase)
- PIGR (polymeric immunoglobulin receptor)
- PLEKHA3 (pleckstrin homology domain containing A3)
- POLR3K (RNA polymerase III subunit K)
- QTRT2 (queuine tRNA-ribosyltransferase accessory subunit 2)
- SYNJ2BP (synaptojanin 2 binding protein)
- TBCCD1 (TBCC domain containing 1)

Weak evidence from PAR-CLIP, PMID 22012620 (1):
GJD2

Weak evidence from PAR-CLIP, PMID 23446348 (2):
- ZNF623 (zinc finger protein 623)
- PPAN-P2RY11 (PPAN-P2RY11 readthrough)

Weak evidence from PAR-CLIP, PMID 23592263 (2):
MELTF SMG1

Weak evidence from PAR-CLIP, PMID 26701625 (7):
- BICDL1 (BICD family like cargo adaptor 1)
- GANAB (glucosidase II alpha subunit)
- ONECUT3 (one cut homeobox 3)
- PLEKHM1 (pleckstrin homology and RUN domain containing M1)
- SEMA4B (semaphorin 4B)
- SNX11 (sorting nexin 11)
- ZNF835 (zinc finger protein 835)

Weak evidence from PAR-CLIP, PMID 27292025 (20):
KIF5B, ZSCAN2, LGALS3BP, CD274, MTHFD1, B3GALNT2, ZNF850, GLB1L3, PDF, MTURN, ARL10, NME1-NME2, MRM3, RASSF9, PCBD2, TSPEAR-AS2, C6orf141, IFT54, SPC24, KCNN3
